Reaction: CDP-choline (MNXM1103046) + Dag hs 16 0 20 4 (MNXM146134) = CMP (MNXM1103302) + Pchol hs 16 0 20 4 (MNXM147580)
Not balanced or not checked.
Compounds:
- CDP-choline (MNXM1103046; chebi:58779), C14H25N4O11P2, charge -1, SMILES C[N+](C)(C)CCOP(=O)([O-])OP(=O)([O-])OC[C@H]1O[C@@H](N2C=CC(N)=NC2=O)[C@H](O)[C@@H]1O
- Dag hs 16 0 20 4 (MNXM146134; biggM:dag_hs_16_0_20_4)
- CMP (MNXM1103302; chebi:60377), C9H12N3O8P, charge -2, SMILES NC1=NC(=O)N([C@@H]2O[C@H](COP(=O)([O-])[O-])[C@@H](O)[C@H]2O)C=C1
- Pchol hs 16 0 20 4 (MNXM147580; biggM:pchol_hs_16_0_20_4)

The same reaction in each source database:
- BiGG: CMP C9H12N3O8P + H+ + Pchol hs 16 0 20 4[c] = CDPcholine C14H25N4O11P2 + Dag hs 16 0 20 4[c]

Names: CEPTC 16 0 20 4

Source identifiers: BiGG CEPTC_16_0_20_4
MetaNetX MNXR96597
